Curated model of A. baumannii AB5075 (BioModels MODEL2406250009): Sulfur metabolism
Organism: Acinetobacter baumannii AB5075
8 reactions and 11 genes.
The model assigns no subsystems; reactions are grouped by the KEGG pathway of their KEGG reaction, so a group may be only a fragment of its pathway.

1. FMNH2-dependent monooxygenase (methanesulfonate) (FDMO2), EC 1.14.14.5, 1.14.14.34
   Reduced FMN + Methanesulfonate + O2 → Formaldehyde + FMN + H+ + H2O + Sulfite  (cytosol)
   Genes: ABUW_3855

2. Homoserine O-succinyltransferase (HSST), EC 2.3.1.46
   L-Homoserine + Succinyl-CoA → CoA + O-Succinyl-L-homoserine  (cytosol)

3. Sulfate adenylyltransferase (SADT), EC 2.7.7.4
   ATP + H+ + Sulfate → Adenosine 5'-phosphosulfate + Diphosphate  (cytosol)
   Genes: ABUW_2895 and ABUW_2896

4. Adenylyl-sulfate kinase (ADSK), EC 2.7.1.25
   Adenosine 5'-phosphosulfate + ATP → ADP + H+ + 3'-Phosphoadenylyl sulfate  (cytosol)
   Genes: ABUW_3833

5. Phosphoadenylyl-sulfate reductase (thioredoxin) (PAPSR), EC 1.8.4.8
   3'-Phosphoadenylyl sulfate + Reduced thioredoxin → 2 H+ + Adenosine 3',5'-bisphosphate + Sulfite + Oxidized thioredoxin  (cytosol)
   Genes: ABUW_0517 or ABUW_3276

6. Serine O-acetyltransferase (SERAT), EC 2.3.1.30
   Acetyl-CoA + L-Serine ⇌ O-Acetyl-L-serine + CoA  (cytosol)
   Genes: ABUW_2362 or ABUW_2415

7. Cysteine synthase (CYSS), EC 2.5.1.65, 2.5.1.47
   O-Acetyl-L-serine + Hydrogen sulfide → Acetate + L-Cysteine + H+  (cytosol)
   Genes: ABUW_3305 or ABUW_3709

8. Taurine dioxygenase (TAUDO), EC 1.14.11.17
   2-Oxoglutarate + O2 + Taurine → Aminoacetaldehyde + CO2 + H+ + Sulfite + Succinate  (cytosol)
   Genes: ABUW_2379

Genes: ABUW_3833, ABUW_3305, ABUW_3709, ABUW_3855, ABUW_0517, ABUW_3276, ABUW_2895, ABUW_2896, ABUW_2362, ABUW_2415, ABUW_2379